MNXR142784: DM photon646

Reaction: Photon (608 to 666 nm, orange/red) [side 1] = Photon (608 to 666 nm, orange/red) [side 2]
Mass and charge balanced. Transport between compartments.
Compounds:
- Photon (608 to 666 nm, orange/red) (MNXM145673; biggM:photon646)

The same reaction in each source database:
- BiGG DM_photon646_h (DM photon646): Photon (608 to 666 nm, orange/red) [model boundary] = Photon (608 to 666 nm, orange/red) [chloroplast]
